Win-win mutation in a nascent cooperative community
Pleiotropic mutations can rapidly evolve to directly benefit self and cooperative partner despite unfavorable conditions. Samuel Frederick Mock Hart, et al. eLife. 2021;10:e57838. PMC8184212, F1

(A) CoSMO (Cooperation that is Synthetic and Mutually Obligatory) consists of two non-mating cross-feeding yeast strains, each engineered to overproduce a metabolite required by the partner strain. Metabolite overproduction is due to a mutation that renders the first enzyme of the biosynthetic pathway resistant to end-product inhibition (; ). Hypoxanthine and lysine are released by live L-H+ and live H-L+ cells at a per cell rate of rH and rL, respectively (), and are consumed by the partner at a per cell amount of cH and cL, respectively. The two strains can be distinguished by different fluorescent markers. (B) Win-win mutation. A pleiotropic win-win mutation confers a self-serving phenotype (orange) and a partner-serving phenotype (lavender).
